Pathway: 7,8-dihydroneopterin triphosphate biosynthesis
Organism: Bradyrhizobium diazoefficiens (strain JCM 10833 / BCRC 13528 / IAM 13628 / NBRC 14792 / USDA 110)

Class: Cofactor biosynthesis

Sub-pathway: 7,8-dihydroneopterin triphosphate from GTP
Step 1 of 1: GTP cyclohydrolase 1, gene folE (bll5522), UniProt Q89IW2, EC 3.5.4.16
  GTP + H2O = 7,8-dihydroneopterin 3'-triphosphate + formate + H(+) [RHEA:17473]
  Evidence for the pathway: by sequence model
